Reaction: 8 PMF (MNXM01) [side 1] + O2 (MNXM735438) [side 1] + 2 Menaquinol (MNXM736186) [side 1] = 8 PMF (MNXM01) [side 2] + 2 menaquinone-2 (MNXM89812) [side 1] + 2 H2O (WATER) [side 1]
Mass and charge balanced. Transport between compartments.
Compounds:
- PMF (MNXM01; mnx:PMF), H, charge 1, SMILES [H+]
- O2 (MNXM735438; chebi:15379), O2, charge 0, SMILES O=O
- Menaquinol (MNXM736186; sabiorkM:8175), C21H26O2, charge 0, SMILES CC(C)=CCC/C(C)=C/CC1=C(O)C2=CC=CC=C2C(O)=C1C
- menaquinone-2 (MNXM89812; metacycM:CPD-9730), C21H24O2, charge 0, SMILES CC(C)=CCC/C(C)=C/CC1=C(C)C(=O)C2=C(C=CC=C2)C1=O
- H2O (WATER; mnx:WATER), H2O, charge 0, SMILES [H]O[H]

The same reaction in each source database:
- ModelSEED: 0.5 O2 [inside] + 4 H+ [inside] + Menaquinol [inside] = H2O [inside] + 4 H+ [outside] + mql7 [inside]

Names: rbs_462

Source identifiers: ModelSEED rxn11149
MetaNetX MNXR136515
